AP1 regulon
Arabidopsis thaliana, AGRIS AtRegNet

Regulator gene: AT1G69120, K-box region and MADS-box transcription factor family protein

Activated targets (1):
- AP3 (AT3G54340), K-box region and MADS-box transcription factor family protein: direct, Hill et al. 1998, PMID 9521909

Repressed targets (4):
- AGL24 (AT4G24540), AGAMOUS-like 24: direct, Yu et al. 2004, PMID 14716314
- SPL9 (AT2G42200), squamosa promoter binding protein-like 9: direct, Kaufmann et al. 2010
- TFL1 (AT5G03840), PEBP (phosphatidylethanolamine-binding protein) family protein: direct, Kaufmann et al. 2010
- FT (AT1G65480), PEBP (phosphatidylethanolamine-binding protein) family protein: direct

Targets with no stated sign (1):
- LFY (AT5G61850), floral meristem identity control protein LEAFY (LFY): direct, Kaufmann et al. 2010
